# KIF5B -ZFYVE27 complex

Organism: Homo sapiens
Source: CORUM
Cell line: HEK293T cells; HeLa cells
Purification: coimmunoprecipitation
Reference: PMID 21976701

Protrudin is a membrane protein that regulates polarized vesicular trafficking in neurons (PMID:24668814). It serves as an adaptor molecule that connects KIF5 and its cargoes in vesicular transport during process formation. Protrudin facilitated the interaction of KIF5 with Rab11, VAP-A and -B, Surf4, and RTN3, suggesting that protrudin serves as an adaptor protein and that the protrudin-KIF5 complex contributes to the transport of these proteins in neurons.

Subunits (2):
- KIF5B (kinesin family member 5B): Kinesin-1 heavy chain
- ZFYVE27 (zinc finger FYVE-type containing 27): Protrudin

Synonyms: KIF5B-SPG33 complex; Protrudin-KNS1 complex
Functions: endoplasmic reticulum; vesicle-mediated transport; endoplasmic reticulum tubular network formation; endoplasmic reticulum tubular network maintenance
Disease: The protrudin gene (ZFYVE27) is mutated in a subset of individuals with hereditary spastic paraplegia (HSP), and protrudin is therefore also referred to as spastic paraplegia 33 (SPG33). It is suggested that protrudin contributes to the regulation of ER morphology and function, and that its deregulation by mutation is a causative defect in HSP (PMID:24668814).
